Ano1 (MGI:MGI:2142149)
Organism: Mus musculus
Type: Gene Ontology causal activity model

Annotated activities:
- Ano1 has identical protein binding; input Ano1 [physical interaction: PMID 23576756]
- Ano1 has intracellularly calcium-gated chloride channel activity; occurs in fetal thymocyte [direct assay: PMID 23532839]
- Ano1 has intracellularly calcium-gated chloride channel activity [direct assay: PMID 20056604]
- Ano1 has intracellularly calcium-gated chloride channel activity; occurs in experimentally modified cell in vitro [direct assay: PMID 23532839]
- Ano1 acts causally upstream of or within chloride transport (occurs in experimentally modified cell in vitro) [direct assay: PMID 23532839]
- Ano1 acts causally upstream of or within regulation of membrane potential (occurs in small intestine) [genetic interaction: PMID 23133519]
- Ano1 acts causally upstream of or within chloride transport [direct assay: PMID 20056604]
- Ano1 acts causally upstream of or within chloride transport (occurs in fetal thymocyte) [direct assay: PMID 23532839]
- Ano1 has not phospholipid scramblase activity; occurs in fetal thymocyte [direct assay: PMID 23532839]
- Ano1 has not phospholipid scramblase activity; occurs in experimentally modified cell in vitro [direct assay: PMID 23532839]
- Ano1 has protein binding; input Ano2 [physical interaction: PMID 23576756]
Other statements:
- Ano1 (located in apical plasma membrane (part of nasopharyngeal epithelial cell; part of olfactory gland)) [direct assay: PMID 21516098]
- Ano1 (located in external side of plasma membrane) [direct assay: PMID 23576756]
- Ano1 (located in plasma membrane) [direct assay: PMID 20056604]